SynGO synapse annotation of Calcrl
GO-CAM causal activity model. Organism: Rattus norvegicus.
Rationale: Figure 4: Immunohistochemistry shows that CRLR colocalises with presynaptic markers VGlut1 and synaptophysin indicating that it is located in the presynapse. Figure 6: Immunoelectron microscopy localises CRLR to dense-core vesicles in the presynapse. The authors comment that the CRLR antibody was raised against the C-terminal 18 residues of rat CRLR and was derived from Cottrell et al. (2005).. Experimental description: Adult male Sprague-Dawley rats were used for the immunohistochemical and immunoelectron experiments.

Annotated activities:
1. activity of Calcrl [PMID 17614212]
   occurs in: neuronal dense core vesicle (part of spinal cord) [PMID 17614212]

Gene products: Calcrl